2,3,4,7,8-pentachlorodibenzofuran
Homo sapiens, Comparative Toxicogenomics Database, MeSH C038890

2,3,4,7,8-pentachlorodibenzofuran results in increased expression of mRNA:
- CYP1A1, CYP1A2 (PMID 20705892)
- CYP1B1, FGF9 (PMID 19358281)
- AHRR (PMID 24472611)
- TIPARP (PMID 29738842)

2,3,4,7,8-pentachlorodibenzofuran results in increased activity of protein:
- CYP1A1, CYP1A2 (PMID 20705892)
- AHR (PMID 11294989)

2,3,4,7,8-pentachlorodibenzofuran results in increased expression of protein:
- CYP1A1 (PMID 19447902)

Interactions in context:
- 2,3,4,7,8-pentachlorodibenzofuran promotes the reaction [AHR protein binds to CYP1A1 promoter] (PMID 21703235)
- 2,3,4,7,8-pentachlorodibenzofuran promotes the reaction [AHR protein binds to CYP1B1 promoter] (PMID 21703235)
- 2,3,4,7,8-pentachlorodibenzofuran results in increased activity of [AHR protein binds to ARNT protein] (PMID 11294989)
- [2,3,4,7,8-pentachlorodibenzofuran results in increased activity of AHR protein] which results in increased expression of CYP1A1 protein (PMID 11294989)
- AHR mRNA affects the susceptibility to 2,3,4,7,8-pentachlorodibenzofuran (PMID 19447902)
- AHR protein mutant form inhibits the reaction [2,3,4,7,8-pentachlorodibenzofuran results in increased expression of CYP1A1 mRNA] (PMID 21703235)
- AHR protein mutant form promotes the reaction [2,3,4,7,8-pentachlorodibenzofuran results in increased expression of CYP1A1 mRNA] (PMID 21703235)
- 2,3,4,7,8-pentachlorodibenzofuran inhibits the reaction [Metribolone results in increased activity of AR protein] (PMID 18324785)
- 2,3,4,7,8-pentachlorodibenzofuran promotes the reaction [ARNT protein binds to CYP1A1 promoter] (PMID 21703235)
- 2,3,4,7,8-pentachlorodibenzofuran promotes the reaction [ARNT protein binds to CYP1B1 promoter] (PMID 21703235)
- 2,3,4,7,8-pentachlorodibenzofuran promotes the reaction [EP300 protein binds to CYP1A1 promoter] (PMID 21703235)
- 2,3,4,7,8-pentachlorodibenzofuran promotes the reaction [NCOA3 protein binds to CYP1A1 promoter] (PMID 21703235)
- 2,3,4,7,8-pentachlorodibenzofuran promotes the reaction [EP300 protein binds to CYP1B1 promoter] (PMID 21703235)
- 2,3,4,7,8-pentachlorodibenzofuran promotes the reaction [NCOA1 protein binds to CYP1B1 promoter] (PMID 21703235)
- 2,3,4,7,8-pentachlorodibenzofuran inhibits the reaction [Triiodothyronine results in increased expression of THRB mRNA] (PMID 18795168)
